NR1D1 (Homo sapiens): relations recorded in Comparative Toxicogenomics Database
Pathway Commons computed the links between genes from records about chemicals. Many just mean that two genes share a chemical or a treatment in the cited papers.

NR1D1 has its expression controlled by ESR2 [PMID 19059307].
NR1D1 has its state changed by AQP7 [PMID 11972053, 32406909]; AQP9 [PMID 11972053, 19341753, 32406909]; AS3MT [PMID 28537708, 32406909]; CTSL [PMID 23968587, 32406909]; GSTO1 [PMID 16930657, 32406909]; PNP [PMID 12928150, 19248796, 32406909]; SLCO1B1 [PMID 16479312, 32406909].
NR1D1 is affected by 2-palmitoylglycerol [PMID 37199045]; 8-Br-cAMP [PMID 22079614]; BKM120 [PMID 36139627]; CGS-21680 [PMID 22923002]; N(alpha)-methyl-L-tryptophan [PMID 31054353]; all-trans-retinoic acid [PMID 33167477]; aristolochic acid A [PMID 33212167]; arsenite(3-) [PMID 32406909]; benzo[a]pyrene [PMID 27901495]; bisphenol A [PMID 30903817, 32145629]; cadmium atom [PMID 35301059]; cannabidiol [PMID 33244087]; chenodeoxycholic acid [PMID 31437187]; crocidolite asbestos [PMID 18687144]; cyclosporin A [PMID 25562108]; cylindrospermopsin [PMID 24921660]; deoxynivalenol [PMID 22846391, 35307453]; dexamethasone [PMID 17075855]; dicrotophos [PMID 28302478]; doxorubicin [PMID 29803840]; folic acid [PMID 24657277]; geraniol [PMID 27683099]; hyaluronic acid [PMID 17075855]; lead(0) [PMID 28903495]; leflunomide [PMID 28988120].
NR1D1 is affected by luteolin [PMID 19397994]; methotrexate [PMID 24657277]; niclosamide [PMID 36318118]; paraquat [PMID 34097952]; perfluorononanoic acid [PMID 32588087]; phenobarbital [PMID 19159669]; poly(ethylene glycol) [PMID 24888373]; prednisolone [PMID 16269518]; raloxifene hydrochloride [PMID 19059307]; silicon dioxide [PMID 22300531, 25895662]; sotorasib [PMID 36139627]; tamoxifen [PMID 19059307]; titanium dioxide [PMID 34973136]; trametinib [PMID 36139627]; urethane [PMID 28818685]; valproic acid [PMID 29154799].
NR1D1 is in a complex with G3BP1.